Rfx2 (MGI:MGI:106583)
GO-CAM causal activity model. Organism: Mus musculus.

Annotated activities:
- Rfx2 acts causally upstream of or within cellular response to leukemia inhibitory factor [expression pattern: PMID 20439489]